MNXR148040: NDP:alpha-D-aldose-1-phosphate nucleotidyltransferase

Reaction: alpha-D-Aldose 1-phosphate (MNXM733629) + NDP (MNXM735702) = NDP-aldose (MNXM739038) + phosphate (MNXM9)
Not balanced or not checked.
Compounds:
- alpha-D-Aldose 1-phosphate (MNXM733629; keggC:C00991)
- NDP (MNXM735702; keggC:C00454), C5H11O10P2*, charge 0, SMILES [*][C@@H]1O[C@H](COP(=O)(O)OP(=O)(O)O)[C@@H](O)[C@H]1O
- NDP-aldose (MNXM739038; keggC:C01599)
- phosphate (MNXM9; chebi:43474), HO4P, charge -2, SMILES [H]OP(=O)([O-])[O-]
EC numbers: 2.7.7.37 (aldose-1-phosphate nucleotidyltransferase)

The same reaction in each source database:
- KEGG R03143 (NDP:alpha-D-aldose-1-phosphate nucleotidyltransferase): NDP + alpha-D-Aldose 1-phosphate <=> Orthophosphate + NDP-aldose
